Compound: Hydroxysanguinarine
KEGG compound C12222

Properties:
  Formula: C20H13NO5
  Exact mass: 347.0794
  Mol weight: 347.32

Cross-references:
  CAS: 548-30-1
  PubChem: 14367
  KNApSAcK: C00024659
  NIKKAJI: J396.552J
